Ortholog: N-acetylglucosamine-1-phosphodiester alpha-N-acetylglucosaminidase
KEGG ortholog K01125
Symbol: NAGPA
EC: 3.1.4.45

Pathways
  Lysosome (map04142)

Functional classification
  Enzymes > 3. Hydrolases > 3.1  Acting on ester bonds > 3.1.4  Phosphoric-diester hydrolases > 3.1.4.45  N-acetylglucosamine-1-phosphodiester alpha-N-acetylglucosaminidase

Genes in model organisms
  Homo sapiens (human): NAGPA
  Mus musculus (house mouse): Nagpa
  Rattus norvegicus (rat): Nagpa
  Danio rerio (zebrafish): nagpa

Cross-references
  GO: 0003944

References
  Kornfeld R et al. Molecular cloning and functional expression of two splice forms of human N-acetylglucosamine-1-phosphodiester alpha-N-acetylglucosaminidase. J Biol Chem 274:32778-85 (1999) doi:10.1074/jbc.274.46.32778
